HPD (Homo sapiens): relations recorded in Recon X
Pathway Commons derived these pairs by rule from the database's reactions. Any PMIDs belong to those reactions, and may not test the pair.

HPD catalyses a step that follows the step catalysed by GOT1.
HPD catalyses a step that precedes the step catalysed by HGD [PMID 3037254, 5487549, 8782815, 9728330, 10876237, 10942115 and 8 more].
HPD controls consumption of 3-(4-hydroxyphenyl)pyruvate [PMID 3037254, 5487549, 9728330, 10942115, 16602095, 16706549 and 3 more]; keto-phenylpyruvate [PMID 17613, 873932].
HPD controls production of (2-hydroxyphenyl)acetic acid; homogentisate [PMID 3037254, 5487549, 9728330, 10942115, 16602095, 16706549 and 3 more].